IscR - Oceanospirillales/Alteromonadales
Oceanospirillales/Alteromonadales, RegPrecise 3

Biological process: Iron-sulfur cluster biogenesis
Effector: Iron-sulfur cluster redox state
Regulator family: Rrf2
Regulator type: Transcription factor
Regulation mode: activator (repressor)
Genomes: Marinobacter aqueolei (11 genes); Saccharophagus degradans 2-40 (12 genes); Oceanobacter sp. RED65 (10 genes); Oceanospirillum sp. MED92 (9 genes); Marinobacter sp. ELB17 (10 genes); Chromohalobacter salexigens DSM 3043 (4 genes); Reinekea sp. MED297 (12 genes); Hahella chejuensis KCTC 2396 (4 genes); Teredinibacter turnerae T7901 (11 genes); Alcanivorax borkumensis SK2 (11 genes); Marinomonas sp. MWYL1 (11 genes); Cellvibrio japonicus Ueda107 (11 genes)
Most common sites: ATAGTTGATTGTTTTAGTCAGGAAT, ATAGTTGACTGTTTTGCTCAGGTAT, ATGCCCGACTATTTTACTTGGTCTT, ATACTTGACTGTTTTAGTTGGTCAA, ATACCTGACTATTTTACTCTGGTAT, ATACCCGAGTAAATAACTCAGATTT

Regulated gene orthologs, most conserved first:
- erpA (ErpA, essential respiratory protein A / probable iron binding protein from the HesB_IscA_SufA family): 12 of 12 genomes (Maqu_0694, Sde_0836, RED65_11832, MED92_17445, MELB17_20316, Csal_3299, MED297_10476, HCH_06242, TERTU_3061, ABO_0362, Mmwyl1_1012, CJA_0888)
- iscR (Iron-sulfur cluster regulator IscR): 12 of 12 genomes (Maqu_1121, Sde_1412, RED65_06117, MED92_00535, MELB17_11313, Csal_2847, MED297_14930, HCH_04462, TERTU_2649, ABO_1873, Mmwyl1_1343, CJA_1465)
- iscS (Cysteine desulfurase (EC 2.8.1.7), IscS subfamily): 12 of 12 genomes (Maqu_1122, Sde_1413, RED65_06112, MED92_00540, MELB17_11318, Csal_2848, MED297_14935, HCH_04461, TERTU_2648, ABO_1872, Mmwyl1_1351, CJA_1466)
- nfuA (NfuA Fe-S protein maturation): 10 of 12 genomes (Maqu_1525, Sde_2009, RED65_07139, MED92_12256, MED297_01820, HCH_02543, TERTU_2127, ABO_1190, Mmwyl1_2344, CJA_2541)
- sufB (Iron-sulfur cluster assembly protein SufB): 9 of 12 genomes (Maqu_3151, Sde_1414, RED65_06107, MELB17_04217, MED297_14940, TERTU_2647, ABO_1865, Mmwyl1_1344, CJA_1467)
- sufC (Iron-sulfur cluster assembly ATPase protein SufC): 9 of 12 genomes (Maqu_3152, Sde_1415, RED65_06102, MELB17_04212, MED297_14945, TERTU_2646, ABO_1866, Mmwyl1_1345, CJA_1468)
- sufD (Iron-sulfur cluster assembly protein SufD): 9 of 12 genomes (Maqu_3153, Sde_1416, RED65_06097, MELB17_04207, MED297_14950, TERTU_2645, ABO_1867, Mmwyl1_1346, CJA_1469)
- sufS (Cysteine desulfurase (EC 2.8.1.7), SufS subfamily): 9 of 12 genomes (Maqu_3154, Sde_1417, RED65_06092, MELB17_04202, MED297_14955, TERTU_2644, ABO_1868, Mmwyl1_1347, CJA_1470)
- sufA (Iron binding protein SufA for iron-sulfur cluster assembly): 9 of 12 genomes (Maqu_3155, Sde_1418, RED65_06087, MELB17_04197, MED297_14960, TERTU_2643, ABO_1869, Mmwyl1_1348, CJA_1471)
- sufT (Iron sulfur cluster assembly protein SufT): 9 of 12 genomes (Maqu_3156, Sde_1419, RED65_06082, MELB17_04192, MED297_14965, TERTU_2641, ABO_1870, Mmwyl1_1349, CJA_1472)
- sufE (Sulfur acceptor protein SufE for iron-sulfur cluster assembly): 7 of 12 genomes (Maqu_3157, Sde_1420, MELB17_04187, MED297_14970, TERTU_2640, ABO_1871, Mmwyl1_1350)
- ydhD (Probable monothiol glutaredoxin ydhD): 3 of 12 genomes (Sde_2438, MED297_14062, CJA_2843)
- iscA (Iron binding protein IscA for iron-sulfur cluster assembly): 2 of 12 genomes (MED92_00550, Csal_2849)
- iscU (Iron-sulfur cluster assembly scaffold protein IscU): 1 of 12 genomes (MED92_00545)
- hscB (Chaperone protein HscB): 1 of 12 genomes (MED92_00555)
- hscA (Chaperone protein HscA): 1 of 12 genomes (MED92_00560)
- fdx (ferredoxin, 2Fe-2S type, ISC system): 1 of 12 genomes (MED92_00565)
